RHEA:35471: (+)-6a-hydroxymaackiain 3-O-methyltransferase

Enzyme classification: EC 2.1.1.270, (+)-6a-hydroxymaackiain 3-O-methyltransferase
Equation: (+)-6a-hydroxymaackiain + S-adenosyl-L-methionine = (+)-pisatin + S-adenosyl-L-homocysteine + H(+)
Participants:
- (+)-6a-hydroxymaackiain: CHEBI:43129; formula C16H12O6, charge 0; SMILES Oc1ccc2c(c1)OC[C@]1(O)c3cc4c(cc3O[C@H]21)OCO4
- S-adenosyl-L-methionine [S-adenosyl-L-methionine zwitterion]: CHEBI:59789; formula C15H23N6O5S, charge 1; SMILES C[S+](CC[C@H]([NH3+])C(=O)[O-])C[C@H]1O[C@@H](n2cnc3c(N)ncnc32)[C@H](O)[C@@H]1O
- (+)-pisatin: CHEBI:67347; formula C17H14O6, charge 0; SMILES COc1ccc2c(c1)OC[C@]1(O)c3cc4c(cc3O[C@H]21)OCO4
- S-adenosyl-L-homocysteine [S-adenosyl-L-homocysteine zwitterion]: CHEBI:57856; formula C14H20N6O5S, charge 0; SMILES Nc1ncnc2c1ncn2[C@@H]1O[C@H](CSCC[C@H]([NH3+])C(=O)[O-])[C@@H](O)[C@H]1O
- H(+) [hydron]: CHEBI:15378; formula H, charge 1; SMILES [H+]
Reaction SMILES (left to right): [H][C@]12OC3=CC4=C(C=C3[C@@]1(O)COC1=CC(O)=CC=C12)OCO4.C[S+](CC[C@H]([NH3+])C(=O)[O-])C[C@H]1O[C@@H](N2C=NC3=C2N=CN=C3N)[C@H](O)[C@@H]1O>>[H][C@]12OC3=C(C=C4OCOC4=C3)[C@@]1(O)COC1=CC(OC)=CC=C12.NC1=NC=NC2=C1N=CN2[C@@H]1O[C@H](CSCC[C@H]([NH3+])C(=O)[O-])[C@@H](O)[C@H]1O.[H+]
Status: approved, chemically balanced.
Gene Ontology function: GO:0102671 6a-hydroxymaackiain-3-O-methyltransferase activity
Cross-references: MetaCyc RXN-4002; KEGG R07750

Enzymes curated in Swiss-Prot (2 proteins, 1 organisms):
- Pisum sativum (Garden pea) (Lathyrus oleraceus): HMM1, (+)-6a-hydroxymaackiain 3-O-methyltransferase 1 (O24305; experimental; PMID:17707445, PMID:1929414); HMM2, (+)-6a-hydroxymaackiain 3-O-methyltransferase 2 (P0DH60; experimental; PMID:17067644, PMID:9349277)

Literature: PMID:17707445
